Relations of Homo sapiens NT5C1B in HumanCyc, through Pathway Commons
The pairs below are inferred automatically from reactions and complexes. Any citations are for those, not for the pair itself.

NT5C1B catalyses a step that follows the step catalysed by AACS [PMID 7061490, 11690631, 12623130, 12750059, 20102333, 23396451]; AARS1 [PMID 7654687, 11690631, 12750059, 16906134]; AARS2; ACSBG1 [PMID 10954726, 11690631, 12750059, 12975357, 16371355]; ACSBG2 [PMID 10954726, 11690631, 12750059, 12975357, 16371355]; ACSF3 [PMID 21846720]; ACSL1 [PMID 10548543, 11690631, 12750059, 17379924, 17681178]; ACSL3 [PMID 10548543, 11690631, 11889465, 12525535, 12750059, 17379924 and 3 more]; ACSL6 [PMID 10548543, 11690631, 12750059, 15655248, 17379924, 17681178]; ACSM1 [PMID 10434065, 11470804]; ACSM3; ACSM4; ACSM5; ACSM6; ACSS1; ACSS2 [PMID 10843999, 11690631, 12750059]; ACSS3; ADPGK [PMID 11690631, 12750059, 22219026, 23168256]; ADPRM [PMID 11690631, 12750059, 17052728, 18462755, 21389046, 25692488]; ADSL [PMID 8366112, 10958654, 11690631, 12750059, 16973378]; APRT [PMID 457664, 7056730, 11690631, 12750059, 18399692]; ASNS [PMID 2564390, 11690631, 12750059]; ASS1 [PMID 518841, 6766737, 11690631, 12750059, 17496144, 18263583 and 2 more]; BPNT1 [PMID 10224133, 11690631, 12750059]; BPNT2 [PMID 21549350].
NT5C1B catalyses a step that follows the step catalysed by CARS1 [PMID 11347887, 11690631, 12750059]; CARS2; CTU1 [PMID 19151091]; CTU2 [PMID 19151091]; DARS1 [PMID 8052601, 8078941, 8188258, 8449960, 9278442, 11690631 and 5 more]; DARS2; EARS2; ENPP1 [PMID 8001561, 11690631, 12750059]; ENPP3; ENTPD1 [PMID 8529670, 8955160]; ENTPD3; ENTPD8; EPRS1 [PMID 1556743, 1988429, 2227938, 3290852, 8052601, 8078941 and 9 more]; FARS2; FARSA [PMID 11690631, 11858721, 12750059]; FARSB [PMID 11690631, 11858721, 12750059]; FHIT; GARS1 [PMID 11690631, 12690580, 12750059]; GMPS [PMID 7706277, 8089153, 11690631, 12750059, 23816837]; GPHN [PMID 9990024, 11095995, 11690631, 12750059]; HARS1 [PMID 11690631, 11829477, 12750059]; HARS2; IARS1 [PMID 8052601, 8078941, 8188258, 8449960, 9278442, 11690631 and 5 more]; IARS2; KARS1 [PMID 8052601, 8078941, 8188258, 8449960, 9278442, 11690631 and 5 more].
NT5C1B catalyses a step that follows the step catalysed by LARS1 [PMID 8052601, 8078941, 8188258, 8449960, 9278442, 11690631 and 5 more]; LARS2; MARS1 [PMID 8052601, 8078941, 8188258, 8449960, 9278442, 11690631 and 5 more]; MARS2; NADSYN1 [PMID 11690631, 12547821, 12750059]; NARS1 [PMID 9421509, 11690631, 12750059]; NARS2; NUDT5 [PMID 11690631, 12750059, 17052728, 18462755, 21389046, 25692488]; NUDT9; PARS2; PPCS [PMID 11690631, 11923312, 12750059, 12906824]; PRPS1 [PMID 4328836, 8253776, 11690631, 12750059]; PRPS1L1 [PMID 4328836, 11690631, 12750059]; PRPS2 [PMID 4328836, 8253776, 11690631, 12750059]; QARS1 [PMID 8052601, 8078941, 8188258, 8449960, 9278442, 11690631 and 5 more]; RARS1 [PMID 8052601, 8078941, 8188258, 8449960, 9278442, 11690631 and 5 more]; RARS2; SARS1 [PMID 7540217, 8890909, 9431993, 9637248, 11690631, 12750059]; SARS2; SEPHS1; SEPHS2 [PMID 11690631, 12750059, 15534230]; SLC27A2 [PMID 10198260, 10479480, 10749848, 11690631, 11980911, 12750059 and 2 more]; SLC27A4 [PMID 15653672]; SLC27A5 [PMID 10479480, 10749848, 11690631, 11980911, 12750059]; TARS1 [PMID 7118399, 11690631, 12750059].
NT5C1B catalyses a step that follows the step catalysed by TARS2; TARS3; TKFC [PMID 4688871]; TPK1 [PMID 11342111, 11342117, 11435118, 11690631, 12750059]; TRPM2; VARS1 [PMID 8428657, 11690631, 12750059]; VARS2; WARS1 [PMID 1373391, 1761529, 11690631, 12750059, 14660560]; WARS2; YARS1 [PMID 11690631, 12750059, 14671330, 16429158]; YARS2.